MNXR197677: reaction in the MetaNetX namespace

Reaction: UDP + oleanolate-3-beta-D-glucuronoside-(3,1)-galactoside-(4,1)-glucoside-28-glucoside + H(+) = UDP-alpha-D-glucose + oleanolate 3-beta-D-glucuronoside-(3,1)-galactoside-28-glucoside
Mass and charge balanced.
Compounds:
- UDP (MNXM1102128; chebi:58223), C9H11N2O12P2, charge -3, SMILES O=C1C=CN([C@@H]2O[C@H](COP(=O)([O-])OP(=O)([O-])[O-])[C@@H](O)[C@H]2O)C(=O)N1
- oleanolate-3-beta-D-glucuronoside-(3,1)-galactoside-(4,1)-glucoside-28-glucoside (MNXM12517; metacycM:CPD-9467), C54H85O24, charge -1, SMILES CC1(C)CC[C@]2(C(=O)O[C@@H]3O[C@H](CO)[C@@H](O)[C@H](O)[C@H]3O)CC[C@]3(C)C(=CC[C@@H]4[C@@]5(C)CC[C@H](O[C@@H]6O[C@H](C(=O)[O-])[C@@H](O[C@@H]7O[C@H](CO)[C@@H](O)[C@H](O)[C@H]7O)[C@H](O[C@@H]7O[C@H](CO)[C@H](O)[C@H](O)[C@H]7O)[C@H]6O)C(C)(C)[C@@H]5CC[C@]43C)[C@@H]2C1
- H(+) (MNXM1; mnx:PROTON), H, charge 1, SMILES [H+]
- UDP-alpha-D-glucose (MNXM1364019; chebi:58885), C15H22N2O17P2, charge -2, SMILES O=C1C=CN([C@@H]2O[C@H](COP(=O)([O-])OP(=O)([O-])O[C@H]3O[C@H](CO)[C@@H](O)[C@H](O)[C@H]3O)[C@@H](O)[C@H]2O)C(=O)N1
- oleanolate 3-beta-D-glucuronoside-(3,1)-galactoside-28-glucoside (MNXM1372529; metacycM:CPD-9464), C48H75O19, charge -1, SMILES CC1(C)CC[C@]2(C(=O)O[C@@H]3O[C@H](CO)[C@@H](O)[C@H](O)[C@H]3O)CC[C@]3(C)C(=CC[C@@H]4[C@@]5(C)CC[C@H](O[C@@H]6O[C@H](C(=O)[O-])[C@@H](O)[C@H](O[C@@H]7O[C@H](CO)[C@H](O)[C@H](O)[C@H]7O)[C@H]6O)C(C)(C)[C@@H]5CC[C@]43C)[C@@H]2C1
EC numbers: 2.4.1

The same reaction in each source database:
- MetaCyc RXN-9007: UDP-alpha-D-glucose + oleanolate 3-beta-D-glucuronoside-(3,1)-galactoside-28-glucoside => H+ + oleanolate-3-beta-D-glucuronoside-(3,1)-galactoside-(4,1)-glucoside-28-glucoside + UDP
